Organism: Homo sapiens
Type: enzyme
EC: 2.3.1.-
Location: Membrane; Single-pass membrane protein (Potential)
General function: Involved in N-acetyltransferase activity
Specific function: Probable acetyltransferase that binds the 5'-GGACTACAG- 3' sequence of coproporphyrinogen oxidase promoter. Able to activate transcription of a reporter construct in vitro
Domains: Acetyltransf_1 (PF00583)

Associated metabolites:
Coproporphyrinogen III

Gene Ontology:
Function: transferase activity, transferring acyl groups other than amino-acyl groups; transferase activity; catalytic activity; transferase activity, transferring acyl groups; n-acetyltransferase activity; acetyltransferase activity; acyltransferase activity
Process: metabolic process

References:
PMID 15489334, PMID 10873651, PMID 11779635

Protein: N-acetyltransferase 14 (gene NAT14, UniProt Q8WUY8, HMDBP10699, locus 19q13.42); also called K562 cell-derived leucine-zipper-like protein 1